Organism: Bacillus subtilis 168
Source: SubtiWiki

Genes in order:
1. yaaA (BSU_00030): ribosome assembly factor
2. recF (BSU_00040): promoter of RecA DNA repair center assembly
3. remB (BSU_00050): regulator of the extracellular matrix
4. gyrB (BSU_00060): DNA gyrase (subunit B)
5. gyrA (BSU_00070): DNA gyrase (subunit A)

Sigma factor: sigA

Operon: yaaA to gyrA operon
